Operon: bfd-bfr
Species: Escherichia coli K-12 MG1655
Database: RegulonDB 14.5
Location: 3466249-3466991, reverse strand
Promoter sequences: the transcription start is the capital letter

Genes in order:
1. bfd (b3337): bacterioferritin-associated ferredoxin
2. bfr (b3336): bacterioferritin

Transcription units:
- bfd, bfr. Weak evidence, PMID 32571968, 29659799.
